Target: CREBZF
Organism: Homo sapiens
Identifier: Q9NS37
Protein name: CREB/ATF bZIP transcription factor

Regulation collected from pathway and interaction resources:
1. Binding partners, no direction known: CREBZF [HINT, IntAct, Lit-BM-17; PMID 16343488, 19690166, 20102225, 23661758]; HCFC1 [BioGRID, ELM, HINT, HPRD, HuRI, IntAct, LMPID, Lit-BM-17, SPIKE; PMID 10871379, 15705566, 18391022, 12235138]; RALBP1 [HINT, HuRI, IntAct; PMID 33961781, 32296183]

Intercellular roles and location: intracellular